TC 3.A: P-P-bond-hydrolysis-driven transporters

P-P-bond hydrolysis-driven transporters. Transport systems are included in this subclass if they hydrolyze the diphosphate bond of inorganic pyrophosphate, ATP, or another nucleoside triphosphate, to drive the active uptake and/or extrusion of a solute or solutes. The transport protein may or may not be transiently phosphorylated, but the substrate is not phosphorylated.

3.A.1  The ATP-binding Cassette (ABC) Superfamily
3.A.2  The H+- or Na+-translocating F-type, V-type and A-type ATPase (F-ATPase) Superfamily
3.A.3  The P-type ATPase (P-ATPase) Superfamily
3.A.4  The Arsenite-Antimonite (ArsAB) Efflux Family
3.A.5  The General Secretory Pathway (Sec) Family
3.A.6  The Type III (Virulence-related) Secretory Pathway (IIISP) Family
3.A.7  The Type IV (Conjugal DNA-Protein Transfer or VirB) Secretory Pathway (IVSP) Family
3.A.8  The Mitochondrial Protein Translocase (MPT) Family
3.A.9  The Chloroplast Envelope Protein Translocase (CEPT or Tic-Toc) Family
3.A.10  The H+, Na+-translocating Pyrophosphatase (M+-PPase) Family
3.A.11  The Bacterial Competence-related DNA Transformation Transporter (DNA-T) Family
3.A.12  The Septal DNA Translocator (S-DNA-T) Family
3.A.13  The Filamentous Phage Exporter (FPhE) Family
3.A.14  The Fimbrilin/Protein Exporter (FPE) Family
3.A.15  The Outer Membrane Protein Secreting Main Terminal Branch (MTB) Family
3.A.16  The Endoplasmic Reticular Retrotranslocon (ER-RT) Family
3.A.17  The Phage T7 Injectisome (T7 Injectisome) Family
3.A.18  The Nuclear mRNA Exporter (mRNA-E) Family
3.A.19  The Guided Entry of Tail Anchored Protein (GET) Family
3.A.20  The Peroxisomal Protein Importer (PPI) Family
3.A.21  The C-terminal Tail-Anchored Membrane Protein Biogenesis/ Insertion Complex (TAMP-B) Family
3.A.22  The Transcription-coupled TREX/TAP Nuclear mRNA Export Complex (TREX) Family
3.A.23  The Type VI Symbiosis/Virulence Secretory System (T6SS) Family
3.A.24  The Type VII or ESX Protein Secretion System (T7SS) Family
3.A.25  The Symbiont-specific ERAD-like Machinery (SELMA) Family
3.A.26  The Plasmodium Translocon of Exported proteins (PTEX) Family
3.A.27  The Endoplasmic Reticulum Membrane Protein Insertion Complex (EMC) Family
3.A.28  The AAA-ATPase, Bcs1 (Bcs1) Family
3.A.29  The Mitochondrial Inner Membrane i-AAA Protease Complex (MIMP) Family
3.A.30  The Endoplasmic Reticulum Surface Retrieval Pathway (ER-SURF) Family
3.A.31  The Endosomal Sorting Complexes Required for Transport III (ESCRT-III) Family
3.A.32  The Mitochondrial Outer Membrane-associated Protein Degradation (MOM-APD) Family
3.A.33  The BBSome Complex (BBSome) Family
3.A.34  The Sorting Nexins of the ESCRT Complexes (SN-ESCRT)
3.A.35  The Trypanosoma Archaic Translocase of the Outer Membrane (T-ATOM) Family
3.A.36  The Artificial ATP-driven Multidomain Copper Transporter (AAMCT) Family
3.A.144  The Functionally Uncharacterized ABC2-1 (U-ABC2-1) Family